# Endothelial differentiation-related factor 1 (gene EDF1, UniProt O60869, HMDBP01873, locus 9q34.3); also called EDF-1, MBF1, Multiprotein-bridging factor 1

Organism: Homo sapiens
Location: Nucleus; Cytoplasm
General function: Involved in sequence-specific DNA binding
Specific function: Transcriptional coactivator stimulating NR5A1 and ligand-dependent NR1H3/LXRA and PPARG transcriptional activities. Enhances the DNA-binding activity of ATF1, ATF2, CREB1 and NR5A1. Regulates nitric oxid synthase activity probably by sequestering calmodulin in the cytoplasm. May function in endothelial cells differentiation, hormone-induced cardiomyocytes hypertrophy and lipid metabolism
Domains: HTH_3 (PF01381), MBF1 (PF08523)

## Associated metabolites
Calcium

## Gene Ontology
Function: sequence-specific dna binding; nucleic acid binding; dna binding; binding

## References
PMID 15489334, PMID 19608861, PMID 19413330, PMID 15164053, PMID 9813014, PMID 10567391, PMID 10816571, PMID 12040021, PMID 15112053